MNXR183875: reaction in the MetaNetX namespace

Reaction: 6-decylubiquinol + H2O2 = 6-decylubiquinone + 2 H2O
Mass and charge balanced.
Compounds:
- 6-decylubiquinol (MNXM4413; chebi:52021), C19H32O4, charge 0, SMILES CCCCCCCCCCC1=C(C)C(O)=C(OC)C(OC)=C1O
- H2O2 (MNXM732620; chebi:16240), H2O2, charge 0, SMILES [H]OO[H]
- 6-decylubiquinone (MNXM4414; chebi:52020), C19H30O4, charge 0, SMILES CCCCCCCCCCC1=C(C)C(=O)C(OC)=C(OC)C1=O
- H2O (WATER; mnx:WATER), H2O, charge 0, SMILES [H]O[H]
EC numbers: 1.11.1

The same reaction in each source database:
- MetaCyc RXN-19777: 6-decylubiquinol + hydrogen peroxide <=> 6-decylubiquinone + 2 H2O
- ModelSEED rxn41132: H2O2 + Decylubiquinol = 2 H2O + Decylubiquinone
